Pathway figure: Major signaling pathways during the process of osteoclast differentiation
Paper: Current advances in regulation of bone homeostasis. Abdul Alim Al‐Bari, et al. FASEB Bioadv. 2020 Nov;2(11):668-679. PMC7655096, F2
Candidate Homo sapiens genes, from OCR of the figure and alias matching: TREM2, SIRPB1, OSCAR, SYK, GRB2, TEC, BTK, NFATC1

Caption: Major signaling pathways during the process of osteoclast differentiation. RANK and OPG are TNFR receptor‐related proteins, and RANKL is a TNF‐related cytokine that interacts specifically with either RANK or OPG. RANKL and M‐CSF regulate osteoclastogenesis through M‐CSF‐cFms, RANKL‐RANK as well as Ig‐like receptors associated with ITAM‐harbouring adaptor molecules such as DAP12 and Fc‐receptor common γ‐subunit (FcRγ). RANKL and its receptor RANK transduce a signal via the adaptor molecule TRAF6. TRAF6 recruits TAB2 and TAK1, which in turn activates the NF‐κB pathway and MAPK pathway. NF‐κB persuades c‐Fos expression via IKKs. Activation of MAPK pathway results in the activation of the Jun proteins. The c‐Fos and Jun proteins associate to form the complex AP‐1. The expression of the master regulator of osteoclastogenesis, NFATc1, is driven by AP‐1, NF‐κB and NFATc1 itself. The activation of NFATc1 is regulated by a co‐stimulatory signal pathway. FcRγ, DAP12 and their associating molecules activate Syk, which forms a complex with Btk/Tec and BLNK/SLP76. This complex further activates PLCγ, resulting in calcium signaling. The calcium signaling activates calcineurin, which dephosphorylates NFATc1, promoting its entry into the nucleus. Activated NFATc1 promotes its own expression making an autoamplification loop. The calcium signaling also induces c‐Fos expression via CAMKIV and CREB. NFATc1, together with other factors including PU.1 and MITF, promotes the expression of osteoclastogenic genes.
